Urea cycle and pyrimidine de novo biosynthesis pathway
Sources and Fates of Carbamyl Phosphate: A Labile Energy-Rich Molecule with Multiple Facets. Dashuang Shi, et al. Biology (Basel). 2018 Jun;7(2):34. PMC6022934, F8

Urea cycle and pyrimidine de novo biosynthesis pathway. In mitochondria, N-acetyl-glutamate synthase (NAGS) generates N-acetylglutamate to activate CPS I to initiate the urea cycle. The CP generated by CPS I combines with ornithine to form citrulline by OTCase. Citrulline is transported out of the mitochondria to continue the last three steps by argininosuccinate synthase (AS), argininosuccinate lyase (AL), and arginase (ARG) to complete the urea cycle. Pyrimidine biosynthesis starts with the formation of CP from glutamine (Gln) by CPS II. CP reacts with aspartate to form carbamyl aspartate by ATCase (ATC), followed by cyclization by dihydroorotase (DHO) to form dihydroorotate. In humans, a single multifunctional polypeptide, CAD (CPS II, ATC and DHO) located in the cytosol, catalyzes the first three steps. Dihydroorotate dehydrogenase (DHODH) catalyzes the formation of orotate from dihydroorotate. Uridine monophosphate synthase (UMPS), a bifunctional cytosolic enzyme, completes the last two steps of pyrimidine biosynthesis to result in UMP formation. CP accumulation in the mitochondrial matrix will spill over to the cytosol to enter CAD to cause the elevation of orotate and increase pyrimidine biosynthesis. Enzymes are shown in cyan. Green arrows indicate activation of CPS1 by N-acetylglutamate (NAG) and NAGS by arginine. The dashed arrow indicates spillover of CP from mitochondria into cytoplasm in OTC deficiency.

Candidate Homo sapiens genes, from OCR of the figure and alias matching: CAD, CP, DHODH, TAM, NAGS, OTC
